Organism: Rhodopseudomonas palustris (strain BisA53)

Sub-pathway: (R)-lactate from methylglyoxal
Step 2 of 2: Hydroxyacylglutathione hydrolase, gene gloB (RPE_0164), UniProt Q07VA9, EC 3.1.2.6
  an S-(2-hydroxyacyl)glutathione + H2O = a 2-hydroxy carboxylate + glutathione + H(+) [RHEA:21864]
  Cofactors: Zn(2+)
  Evidence for the pathway: by sequence model

Pathway: methylglyoxal degradation (secondary metabolite metabolism) in Rhodopseudomonas palustris (strain BisA53).
